Pathway figure: Current strategies to overcome multidrug resistance
Paper: Cancer Stem Cells as a Potential Target to Overcome Multidrug Resistance. Yena Cho, et al. Front Oncol. 2020;10:764. PMC7280434, Figure 1
Possible Homo sapiens genes, matched automatically to the figure's text: CDH1, SMO, CTNNB1, SHH

Caption: Current strategies to overcome multidrug resistance. In addition to the well-known ABC transporters, many drug resistance mechanisms of CSCs have been identified, including ALDHs, EMT, epigenetic changes, tumor microenvironment, and stemness-related signaling pathways. The drugs that inhibit each pathway are described: (i) ABC transporter inhibitors and non-substrates; (ii) ALDH inhibitors; (iii) AMPK activators; (iv) BET inhibitors, HDAC inhibitors, and KDM1 inhibitors; (v) VEGF inhibitors, RTK inhibitors, and vascular disrupting agents; (VI) Notch inhibitors, Smo inhibitors, and Wnt/β-catenin inhibitors. ABC, ATP binding cassette; ALDHs, aldehyde dehydrogenases; AMPK, AMP-activated kinase; BET, bromodomain and extra-terminal; CSCs, cancer stem cells; EMT, epithelial to mesenchymal transition; HDAC, histone deacetylase; KDM1, lysine-specific demethylase 1; MDR, multidrug resistance; RTK, receptor tyrosine kinase; VEGF, vascular endothelial growth factor.
